ERO1A: pathway-derived functional interactions
Reactome functional interaction network. Organism: Homo sapiens.

- ERO1A acts on [catalysis] P4HB.
- ERO1A is acted on by [expression control] ARNT.
- ERO1A is functionally linked, without direction, to [same complex] GPX7, GPX8.